Caption: Synthesis of Enantioenriched 8-oxabicyclooctyl aldehyde 20.
Paper: Identification of an Unexpected 2-Oxonia[3,3]sigmatropic Rearrangement/Aldol Pathway in the Formation of Oxacyclic Rings. Total Synthesis of (+)-Aspergillin PZ. Stephen M. Canham, et al. Tetrahedron. 2011 Dec 23;67(51):9837-9843. PMC3327308, S9
Pathway figure: Synthesis of Enantioenriched 8-oxabicyclooctyl aldehyde 20
